Reaction: GDP (MNXM1103285) + PIM6 (MNXM76599) = GDP-alpha-D-mannose (MNXM1104188) + Phosphatidylinositol mannoside penta-mannose (tuberculosis) (MNXM7655)
Not balanced or not checked.

The same reaction in each source database:
- BiGG: GDP C10H12N5O11P2 + H+ + Phosphatidylinositol mannoside hexa-mannose (tuberculosis) = GDP-D-mannose + Phosphatidylinositol mannoside penta-mannose (tuberculosis)
- ModelSEED: GDP-mannose + phosphatidylinositol mannoside penta-mannose (tuberculosis) = GDP + phosphatidylinositol mannoside hexa-mannose (tuberculosis)

Names: Glycolipid 16-alpha-D-mannosyltransferase; G16MTM10

Source identifiers: BiGG G16MTM10, ModelSEED rxn10711
MetaNetX MNXR153652
